Curated model of A. baumannii AB0057 (BioModels MODEL2406250011): Inositol phosphate metabolism
Organism: Acinetobacter baumannii AB0057
3 reactions and 1 gene.

- H2O + 1D-myo-inositol 1-phosphate(2-) → myo-inositol + phosphate in the cytoplasm. Myo-inositol 1-phosphatase (EC 3.1.3.25), encoded by g.1744.peg.2504.
- H2O + 1D-myo-inositol 3-phosphate(2-) → myo-inositol + phosphate in the cytoplasm. 1D-myo-Inositol 3-phosphate phosphohydrolase (EC 3.1.3.25), encoded by g.1744.peg.2504.
- H2O + 1D-myo-inositol 4-phosphate(2-) → myo-inositol + phosphate in the cytoplasm. 1D-myo-Inositol 4-phosphate phosphohydrolase (EC 3.1.3.25), encoded by g.1744.peg.2504.